Pathway: 3-deoxy-D-manno-octulosonate biosynthesis
Organism: Salmonella typhimurium (strain LT2 / SGSC1412 / ATCC 700720)

Class: Carbohydrate biosynthesis

Sub-pathway: 3-deoxy-D-manno-octulosonate from D-ribulose 5-phosphate
Step 1 of 3: Arabinose 5-phosphate isomerase KdsD, gene kdsD (STM3315), UniProt Q8ZLS1, EC 5.3.1.13
  D-arabinose 5-phosphate = D-ribulose 5-phosphate [RHEA:23104]
  Function: Involved in the biosynthesis of 3-deoxy-D-manno-octulosonate (KDO), a unique 8-carbon sugar component of lipopolysaccharides (LPSs). Catalyzes the reversible aldol-ketol isomerization between D-ribulose 5-phosphate (Ru5P) and D-arabinose 5-phosphate (A5P) (By similarity).
Step 2 of 3: 2-dehydro-3-deoxyphosphooctonate aldolase, gene kdsA (STM1772), UniProt P65215, EC 2.5.1.55
  D-arabinose 5-phosphate + phosphoenolpyruvate + H2O = 3-deoxy-alpha-D-manno-2-octulosonate-8-phosphate + phosphate [RHEA:14053]
  Location: Cytoplasm
  Evidence for the pathway: by sequence model
Step 3 of 3: 3-deoxy-D-manno-octulosonate 8-phosphate phosphatase KdsC, gene kdsC (STM3316), UniProt Q8ZLS0, EC 3.1.3.45
  3-deoxy-alpha-D-manno-2-octulosonate-8-phosphate + H2O = 3-deoxy-alpha-D-manno-oct-2-ulosonate + phosphate [RHEA:11500]
  Cofactors: Mg(2+)
  Function: Catalyzes the hydrolysis of 3-deoxy-D-manno-octulosonate 8-phosphate (KDO 8-P) to 3-deoxy-D-manno-octulosonate (KDO) and inorganic phosphate.
  Evidence for the pathway: by similarity
